# MBD
Organism: Homo sapiens
Source: Lambert2018, binding domain

Members (8):
1. BAZ2B, MBD2, MBD3, MBD4, MBD6, PIN1, SETDB1, SETDB2